3-aminoavenalumate diazotase
Rhea reaction RHEA:79003

Enzyme classification: EC 6.7.1.2, 3-aminoavenalumate diazotase
Equation: (E)-3-aminocoumarate + nitrite + ATP + H(+) = (E)-3-diazocoumarate + AMP + diphosphate + H2O
Left side:
- (E)-3-aminocoumarate: CHEBI:229672; formula C9H8NO3, charge -1; SMILES Nc1cc(/C=C/C(=O)[O-])ccc1O
- nitrite: CHEBI:16301; formula NO2, charge -1; SMILES O=N[O-]
- ATP [ATP(4−)]: CHEBI:30616; formula C10H12N5O13P3, charge -4; SMILES Nc1ncnc2c1ncn2[C@@H]1O[C@H](COP(=O)([O-])OP(=O)([O-])OP(=O)([O-])[O-])[C@@H](O)[C@H]1O
- H(+) [hydron]: CHEBI:15378; formula H, charge 1; SMILES [H+]
Right side:
- (E)-3-diazocoumarate: CHEBI:229673; formula C9H6N2O3, charge 0; SMILES N=[N+]=C1C=C(/C=C/C(=O)[O-])C=CC1=O
- AMP [adenosine 5'-monophosphate(2−)]: CHEBI:456215; formula C10H12N5O7P, charge -2; SMILES Nc1ncnc2c1ncn2[C@@H]1O[C@H](COP(=O)([O-])[O-])[C@@H](O)[C@H]1O
- diphosphate [diphosphate(3−)]: CHEBI:33019; formula HO7P2, charge -3; SMILES O=P([O-])([O-])OP(=O)([O-])O
- H2O [water]: CHEBI:15377; formula H2O, charge 0; SMILES O
Reaction SMILES (left to right): NC1=CC(/C=C/C(=O)[O-])=CC=C1O.O=N[O-].NC1=NC=NC2=C1N=CN2[C@@H]1O[C@H](COP(=O)([O-])OP(=O)([O-])OP(=O)([O-])[O-])[C@@H](O)[C@H]1O.[H+]>>N=[N+]=C1C=C(/C=C/C(=O)[O-])C=CC1=O.NC1=NC=NC2=C1N=CN2[C@@H]1O[C@H](COP(=O)([O-])[O-])[C@@H](O)[C@H]1O.O=P([O-])([O-])OP(=O)([O-])O.[H]O[H]
Status: approved, chemically balanced.
Cross-references: MetaCyc RXN-24105

Enzymes curated in Swiss-Prot (1 proteins, 1 organisms):
- Streptomyces sp: avaA6, 3-aminoavenalumate diazotase (P0DXD8; experimental; PMID:36115045)

Literature: PMID:36115045, PMID:38213839
